EC 2.1.1.n4: thiocyanate methyltransferase

Class: Transferases (EC 2.-.-.-) > Transferring one-carbon groups (EC 2.1.-.-) > Methyltransferases (EC 2.1.1.-)
Reaction catalysed:
- thiocyanate + S-adenosyl-L-methionine = methyl thiocyanate + S-adenosyl-L-homocysteine
Rhea reactions: thiocyanate + S-adenosyl-L-methionine = methyl thiocyanate + S-adenosyl-L-homocysteine (RHEA:28014)

Swiss-Prot proteins (3 in 2 organisms):
- Arabidopsis thaliana (Mouse-ear cress): HOL1 (Q0WP12)
- Brassica oleracea (Wild cabbage): TMT1 (Q93V78), TMT2 (Q93XC4)
